A lipid-related gene of Danio rerio (LIPID MAPS Proteome Database).

GO function: ATP binding (IEA); metal ion binding (IEA); phosphatidylinositol phosphate kinase activity (IEA)
GO process: cellular protein metabolic process (IEA); intracellular signal transduction (IEA)
GO component: membrane (IDA); perinuclear region of cytoplasm (IDA)
Domains: Chaperonin Cpn60/TCP-1; DEP domain; FYVE zinc finger; GroEL-like apical domain; Phosphatidylinositol-4-phosphate 5-kinase, C-terminal; Phosphatidylinositol-4-phosphate 5-kinase, N-terminal domain; Phosphatidylinositol-4-phosphate 5-kinase, core; Winged helix-turn-helix DNA-binding domain; Zinc finger, FYVE-related; Zinc finger, FYVE/PHD-type; Zinc finger, RING/FYVE/PHD-type

This is pikfyve, phosphoinositide kinase, FYVE finger containing (Danio rerio).